salvage pathways of guanine, xanthine, and their nucleosides

Organism: Mus musculus
Source: MouseCyc (gene list; steps from MetaCyc)

Identifier: SALVPURINE2-PWY
Pathway class: Purine Nucleotide Salvage
Expected taxonomic range: Archaea; Bacteria; Eukaryota
References: PMID 15808857, 3886014, 6305942, 7559336

Summary (from the reference record of this pathway):
General Background

Purine bases consist of a six-membered and a five-membered nitrogen-containing rings fused together. There are four purine bases, namely adenine, guanine, hypoxanthine and xanthine. Purine nucleotides may be synthesized de novo from simpler precursors, or they may be derived from exogenous purine nucleosides and bases by the salvage pathways.

In Escherichia coli, the salvage pathways collect exogenous, preformed bases and nucleosides for nucleotide synthesis, reutilize bases and nucleosides produced endogenously from nucleotide turnover, and make available the pentose moieties of exogenous nucleosides as sources of carbon. When free bases or nucleosides present in the growth medium are salvaged, the contribution from the de novo pathways to nucleotide synthesis is greatly suppressed.

About This Pathway

Xanthosine is converted to xanthine by xanthosine phosphorylase, one of the two purine nucleoside phosphorylases (PNPs) in Escherichia coli, encoded by the xapA gene [PMID 7559336, 15808857]. This enzyme does not cleave or synthesize adenosine and deoxyadenosine but catalyzes the phosphorolysis of xanthosine, inosine and guanosine with comparable efficiency.

Xanthine is converted to XMP by xanthine-guanine phosphoribosyltransferase, a purine salvage enzyme which converts either xanthine or guanine to XMP or GMP, respectively [PMID 6305942, 3886014].

Steps:
1. xanthosine + phosphate <=> xanthine + α-D-ribose-1-phosphate (EC 2.4.2.1; XANTHOSINEPHOSPHORY-RXN)
2. xanthine + 5-phospho-α-D-ribose 1-diphosphate => XMP + diphosphate (EC 2.4.2.22; XANPRIBOSYLTRAN-RXN)

Genes (4): Gda, Hprt1, Pnp, Pnp2
